A compound

[Properties]
- Formula: C2H4NO2R

[Reactions]
- this compound + H2O + NAD+ <=> 2-Oxo acid + Ammonia + NADH + H+ (R00145, EC 1.4.1.1, 1.4.1.10)
- this compound + H2O + NADP+ <=> 2-Oxo acid + Ammonia + NADPH + H+ (R00146, EC 1.4.1.1, 1.4.1.10)
- L-Aspartate + 2-Oxo acid <=> this compound + Oxaloacetate (R00493, EC 2.6.1.-)
- 2-Oxo acid + L-Glutamate <=> this compound + 2-Oxoglutarate (R01339)
- this compound + H2O + Acceptor <=> 2-Oxo acid + Ammonia + Reduced acceptor (R01342, EC 1.4.99.6)
- alpha-Amino acid ester + H2O <=> this compound + Alcohol (R04191, EC 3.1.1.43)
- this compound + H2O + Oxygen <=> 2-Oxo acid + Ammonia + Hydrogen peroxide (R06124, EC 1.4.3.1, 1.4.3.11)
- this compound <=> 2-Oxo acid + Ammonia (R06131, EC 4.3.1.17, 4.3.1.18)
- this compound <=> 2,3-Ene acid + Ammonia (R06132, EC 4.3.1.10, 4.3.1.23)

The compound described above: alpha-Amino acid
KEGG compound C05167

[Comment]
- Generic compound in reaction hierarchy

[Cross-references]
- PubChem: 7581
